Families of one transporter superfamily:

5.B.2 - The Eukaryotic Cytochrome b561 (Cytb561) Family
9.B.57 - The Conidiation and Conidial Germination Protein (CCGP) Family

This is Cytochrome b561 (Cytb561) superfamily (Transporter Classification Database).